Molybdopterin biosynthesis in Brucella ovis (strain ATCC 25840 / 63/290 / NCTC 10512)

Class: Cofactor biosynthesis

Member: GTP 3',8-cyclase, gene moaA (BOV_0948), UniProt A5VQC9, EC 4.1.99.22
  GTP + AH2 + S-adenosyl-L-methionine = (8S)-3',8-cyclo-7,8-dihydroguanosine 5'-triphosphate + 5'-deoxyadenosine + L-methionine + A + H(+) [RHEA:49576]
  Cofactors: [4Fe-4S] cluster
  Evidence for the pathway: by sequence model
Member: Cyclic pyranopterin monophosphate synthase, gene moaC (BOV_1101), UniProt A5VQR6, EC 4.6.1.17
  (8S)-3',8-cyclo-7,8-dihydroguanosine 5'-triphosphate = cyclic pyranopterin phosphate + diphosphate [RHEA:49580]
  Evidence for the pathway: by sequence model
